Pathway figure: Schematic summary of molecular mechanisms for duhuo jisheng decoction (DHJSD) on the lower back pain (LBP) caused by Bi Zheng
Paper: Duhuo Jisheng Decoction inhibits SDF-1-induced inflammation and matrix degradation in human degenerative nucleus pulposus cells in vitro through the CXCR4/NF-κB pathway. Zong-chao Liu, et al. Acta Pharmacol Sin. 2018 Jun;39(6):912-922. PMC6256264, F7
Possible Homo sapiens genes, matched automatically to the figure's text: CTNNB1, RHO, SMAD3, JUN, CXCR4, GAN

Caption: Schematic summary of molecular mechanisms for duhuo jisheng decoction (DHJSD) on the lower back pain (LBP) caused by Bi Zheng. In TCM, “Bi Zheng” LBP is caused by Feng-Han-Shi due to double deficiencies in “Gan” and “Shen” or in “Qi” and “Xue” . DHJSD was specifically developed to orchestrate the therapeutic actions to target at the primary (Jun) and secondary (Chen and Zuo) causatives and has an overall effect to eliminate “feng-han-shi” and thus relieves pain of “Bi Zheng” through promoting “Gan” and “Shen” function and reinforcing the bones and tendons . It also improves circulation and removes stasis of “Qi” and “Xue”, reduces tissue swelling, and relieves pain,,,,,,. Duhuo (contains osthole) and jisheng target the major etiological problems as “Jun” (or chief) components by eliminating “feng-han-shi”. Osthole exhibited anti-inflammation , and anti-bone resorption effect and stimulated osteoblast differentiation and bone formation by activation of beta-catenin-BMP signaling (indicated by the blue arrows) . Jisheng has dual functions: it strengthens the “Gan” and “Shen” while subsequently nourishing the bones and tendons and relieves the pain of arthritis. DHJSD may inhibit VEGF and HIF-1α to retard cartilage degradation . The “chen” components all facilitate the effect of du-huo on “feng-han-shi” by targeting at the secondary etiological problems through the inhibition of the Rho/NF-κB and TGF-β/smad-3 pathways. The “Zuo” components include duzhong, niuxi, were used to promote function of “Gan” and “Shen” and strengthen the tendons and bones, danggui, chuanxiong, dihuang, and baishao to nourish and modulate function of “Xue” renshen, fuling and gancao to promote function of “Pi” and “Qi”. Therefore, the integrated function of the DHJSD is an effective “feng-han-shi” eliminator and LBP reliever and has anti-inflammation , and anti-bone resorption effect and can stimulate osteoblast differentiation and bone formation and has an integrated anti-inflammatory effect and significant protective effect against the ECM degeneration of the SDF-1-treated hNPCs. ECM: extracellular matrix; hNPCs: human nucleus pulposus cells; VEGF: vascular endothelial growth factor; GM-CSF: granulocyte-macrophage colony-stimulating factor; CXCR4: C-X-C motif chemokine receptor 4; MMP-3: metalloproteinase-3; MMP-13: metalloproteinase-13; ANG-II: angiotensin II; IL-1β: interleukin-1β TNF-α: tumor necrosis factor-α SDF-1: stromal cell-derived factor-1 (+) stimulation, (−) inhibition.
